Relations of Homo sapiens SOD2 in PathBank, through Pathway Commons
The pairs below are inferred automatically from reactions and complexes. Any citations are for those, not for the pair itself.

SOD2 catalyses a step that follows the step catalysed by ALDH1B1; ALDH2; CA1; DLD; HADH; HADHA; HADHB; HSD17B10; HSD17B3; MDH1; MDH2; ME1.
SOD2 catalyses a step that precedes the step catalysed by GPX1 [PMID 1668270, 2071038, 5549561, 7021796, 8204670, 8428933 and 23 more].